MNXR168897: acyl-lipid Delta(6)-acetylenase

Reaction: 2 Fe(II)-[cytochrome b5] (MNXM1090125) + (6Z,9Z,12Z)-octadecatrienoyl-containing glycerolipid (MNXM11636) + O2 (MNXM735438) = 2 Fe(III)-[cytochrome b5] (MNXM1090126) + a (9Z,12Z)-octadeca-9,12-dien-6-ynoyl-containing glycerolipid (MNXM146715) + 2 H2O (WATER)
Not balanced or not checked.
Compounds:
- Fe(II)-[cytochrome b5] (MNXM1090125; rheaG:10438)
- (6Z,9Z,12Z)-octadecatrienoyl-containing glycerolipid (MNXM11636; chebi:90081), C18H29O*, charge 0, SMILES [*]C(=O)CCCC/C=C\C/C=C\C/C=C\CCCCC
- O2 (MNXM735438; chebi:15379), O2, charge 0, SMILES O=O
- Fe(III)-[cytochrome b5] (MNXM1090126; rheaG:10439)
- a (9Z,12Z)-octadeca-9,12-dien-6-ynoyl-containing glycerolipid (MNXM146715; chebi:88242), C18H27O*, charge 0, SMILES [*]C(=O)CCCCC#CC/C=C\C/C=C\CCCCC
- H2O (WATER; mnx:WATER), H2O, charge 0, SMILES [H]O[H]
EC numbers: 1.14.19.38 (acyl-lipid Delta(6)-acetylenase)

The same reaction in each source database:
- Rhea 46536: (6Z,9Z,12Z)-octadecatrienoyl-containing glycerolipid + 2 Fe(II)-[cytochrome b5] + O2 + 2 H(+) = a (9Z,12Z)-octadeca-9,12-dien-6-ynoyl-containing glycerolipid + 2 Fe(III)-[cytochrome b5] + 2 H2O
